HxlR regulon
Lactobacillus brevis ATCC 367, RegPrecise 3

Biological process: Hexulose metabolism
Regulator family: LacI
Regulator locus tag: LVIS_0444
Regulog: HxlR - Lactobacillaceae
Regulator type: Transcription factor
Regulation mode: repressor
Size: 7 genes in 1 operons
Method: comparative genomics reconstruction; positions are relative to the first gene's start codon

Regulated operons:
Operon LVIS_0438-usp-LVIS_0440-kdgK-hxlA-hxlB-hxlR
  Sites: TAGGTTAACGTTTTCCCA at -178 (score 6.1); TAGGAAAACGTTTACCAT at -76 (score 5.9)
  LVIS_0438: Conserved hypothetical protein
  usp (LVIS_0439): Predicted sugar phosphate isomerase/epimerase
  LVIS_0440: Predicted permease
  kdgK (LVIS_0441): 2-dehydro-3-deoxygluconokinase (EC 2.7.1.45)
  hxlA (LVIS_0442): 3-hexulose-6-phosphate synthase
  hxlB (LVIS_0443): 6-phospho-3-hexuloisomerase
  hxlR (LVIS_0444): Predicted hexulose metabolism transcriptional regulator HxlR, LacI family
